anthranilate degradation III (anaerobic)

Organisms with evidence: Azoarcus evansii, Thauera aromatica
Source: MetaCyc
The source copy stores no step order; order and directions below are inferred from shared metabolites.

Identifier: 2AMINOBENZDEG-PWY
Synonyms: anthranilate degradation III (anaerobic),2-aminobenzoate degradation (anaerobic)
Pathway class: 2-Aminobenzoate Degradation
Part of: anaerobic aromatic compound degradation (Thauera aromatica)
Expected taxonomic range: Pseudomonadota
References: PMID 1885526, 18378589, 9683649, 1592816

Summary:
General Background

Four types of aromatic compounds degradation pathways are thought to occur in different types of bacteria:

Aerobic organisms take advantage of the availability of molecular oxygen, and use oxygenases that introduce hydroxyl groups and cleave the aromatic ring. These pathways usually lead to a few central intermediates such as catechol, protocatechuate, and gentisate (see anthranilate degradation I (aerobic)).

Facultative aerobes utilize two types of pathways, depending on the availability of oxygen. When oxygen is present, these organisms use the so-called "hybrid" type of aerobic metabolism for some aromatic compounds, including benzoate, anthranilate and phenylacetate. These pathways use coenzyme A to activate and form thioesters of the substrates, followed by an oxygenase/reductase step to dearomatize (but not cleave) the ring. Cleavage of the dearomatized ring does not require oxygen (see anthranilate degradation II (aerobic)). Under anaerobic conditions, facultative aerobes and phototrophs use a reductive aromatic metabolism. The aromatic compounds are activated by coenzyme A to an active intermediate that can be transformed to important central intermediate such as benzoyl-CoA. Reduction of the aromatic ring of benzoyl-CoA is catalyzed by benzoyl-CoA reductase and is driven by the hydrolysis of 2 ATP molecules (see anthranilate degradation III (anaerobic)).

Strict anaerobes utilize a completely different and not well characterized benzoyl-coenzyme A reductase that does not utilize ATP [PMID 18378589].

About This Pathway

Under anaerobic conditions, aromatic compounds have to be dearomatized by means other than oxygenases. A common mechanism involves their activation by coenzyme A to an activated intermediate that can be transformed to the important central intermediate, benzoyl-CoA.

Transformation of anthranilate to benzoyl-CoA is accomplished in two steps, catalyzed by anaerobic aminobenzoate-CoA ligase and by 2-aminobenzoyl-CoA reductase. Cells of Azoarcus evansii grown anaerobically with anthranilate had three different CoA ligases for aromatic compounds, which were named E1, E2 and E3 [PMID 1885526]. The first one is benzoate-CoA ligase (anaerobic), an enzyme that prefers benzoate as a substrate, although it is active with anthranilate. The two other enzymes preferred the later substrate. However, only one of them, anaerobic aminobenzoate-CoA ligase, is highly expressed. The third enzyme (aerobic 2-aminobenzoate-CoA ligase type 2) appears to be active mostly under aerobic conditions, but apparently is not completely repressed under anaerobic conditions [PMID 1885526].

For similar pathways leading to benzoyl-CoA, see phenol degradation II (anaerobic) and toluene degradation to benzoyl-CoA (anaerobic). The product benzoyl-CoA enters the central anaerobic benzoyl-CoA degradation pathway (see benzoyl-CoA degradation II (anaerobic)) [PMID 9683649, 1592816].

Reactions in order:
1. anthranilate + coenzyme A + ATP => anthraniloyl-CoA + AMP + diphosphate (EC 6.2.1.32; AMINOBENZCOALIG-RXN)
   enzyme: aminobenzoate-CoA ligase, gene not recorded (protein anaerobic aminobenzoate-CoA ligase)
   enzyme: 2-aminobenzoate-CoA ligase [Thauera aromatica], encoded by bcla (Q8GQN9)
   enzyme: aminobenzoate-CoA ligase [Azoarcus evansii], encoded by bzda (Q8VUF1)
   enzyme: 2-aminobenzoate-CoA ligase [Azoarcus evansii], encoded by abmG1 (Q93FC0), abmG2 (Q93FB2)
   enzyme: anthranilate-CoA ligase [Allostigmatella aurantiaca Sg a15], encoded by auaEII (F3Y661); cofactors: Mg2+
   enzyme: anthranilate-CoA ligase, encoded by rauF (S6BVH5)
   enzyme: anthranilate-coenzyme A ligase [Pseudomonas aeruginosa], encoded by pqsA (PA0996)
2. anthraniloyl-CoA <=> benzoyl-CoA + ammonium (AMBENCOATHAUERA-RXN)
   enzyme: 2-aminobenzoyl-CoA reductase, gene not recorded

Genes (7): bcla, bzda, abmG1, auaEII, abmG2, rauF, pqsA
